Edaravone
Canis lupus familiaris, Comparative Toxicogenomics Database, MeSH D000077553

Edaravone results in decreased expression of protein:
- SELP (PMID 16041266)
